Reaction: GDP (MNXM1103285) + H(+) (MNXM1) + alpha,alpha-trehalose 6-phosphate (MNXM448) = alpha-D-glucose 6-phosphate (MNXM1105855) + GDP-alpha-D-glucose (MNXM731345)
Mass and charge balanced.
Compounds:
- GDP (MNXM1103285; chebi:58189), C10H12N5O11P2, charge -3, SMILES NC1=NC2=C(N=CN2[C@@H]2O[C@H](COP(=O)([O-])OP(=O)([O-])[O-])[C@@H](O)[C@H]2O)C(=O)N1
- H(+) (MNXM1; mnx:PROTON), H, charge 1, SMILES [H+]
- alpha,alpha-trehalose 6-phosphate (MNXM448; chebi:58429), C12H21O14P, charge -2, SMILES O=P([O-])([O-])OC[C@H]1O[C@H](O[C@H]2O[C@H](CO)[C@@H](O)[C@H](O)[C@H]2O)[C@H](O)[C@@H](O)[C@@H]1O
- alpha-D-glucose 6-phosphate (MNXM1105855; chebi:58225), C6H11O9P, charge -2, SMILES O=P([O-])([O-])OC[C@H]1O[C@H](O)[C@H](O)[C@@H](O)[C@@H]1O
- GDP-alpha-D-glucose (MNXM731345; chebi:62230), C16H23N5O16P2, charge -2, SMILES NC1=NC2=C(N=CN2[C@@H]2O[C@H](COP(=O)([O-])OP(=O)([O-])O[C@H]3O[C@H](CO)[C@@H](O)[C@H](O)[C@H]3O)[C@@H](O)[C@H]2O)C(=O)N1

The same reaction in each source database:
- MetaCyc: GDP-alpha-D-glucose + alpha-D-glucose 6-phosphate => alpha,alpha-trehalose 6-phosphate + GDP + H+
- ModelSEED: GDP-glucose + alpha-D-Glucose 6-phosphate = GDP + Trehalose 6-phosphate

Names: GDPglucose:D-glucose-6-phosphate 1-alpha-D-glucosyltransferase; GDP-glucose-glucose-phosphate glucosyltransferase; GDP-glucose:D-glucose-6-phosphate 1-alpha-D-glucosyltransferase; R02168; alpha,alpha-trehalose-phosphate synthase (GDP-forming); guanosine diphosphoglucose-glucose phosphate glucosyltransferase; trehalose phosphate synthase (GDP-forming)
EC numbers: 2.4.1.36 (alpha,alpha-trehalose-phosphate synthase (GDP-forming))
Source identifiers: MetaCyc 2.4.1.36-RXN, ModelSEED rxn15310
MetaNetX MNXR115143
